Pathway: L-arginine biosynthesis
Organism: Alnus glutinosa (European alder) (Betula alnus var. glutinosa)

Class: Amino-acid biosynthesis

Sub-pathway: N(2)-acetyl-L-ornithine from L-glutamate
Step 4 of 4: Acetylornithine aminotransferase, mitochondrial, gene AG118, UniProt O04866, EC 2.6.1.11
  N(2)-acetyl-L-ornithine + 2-oxoglutarate = N-acetyl-L-glutamate 5-semialdehyde + L-glutamate [RHEA:18049]
  Cofactors: pyridoxal 5'-phosphate
  Location: Mitochondrion
